Organism: Xanthomonas campestris pv. campestris (strain ATCC 33913 / DSM 3586 / NCPPB 528 / LMG 568 / P 25)

Sub-pathway: N-formimidoyl-L-glutamate from L-histidine
Step 1 of 3: Histidine ammonia-lyase, gene hutH (XCC1579), UniProt Q8PAA7, EC 4.3.1.3
  L-histidine = trans-urocanate + NH4(+) [RHEA:21232]
  Location: Cytoplasm
  Evidence for the pathway: by sequence model
Step 2 of 3: Urocanate hydratase, gene hutU (XCC1577), UniProt P58988, EC 4.2.1.49
  4-imidazolone-5-propanoate = trans-urocanate + H2O [RHEA:13101]
  Cofactors: NAD(+)
  Location: Cytoplasm
  Function: Catalyzes the conversion of urocanate to 4-imidazolone-5-propionate.
  Evidence for the pathway: by sequence model
Step 3 of 3: Imidazolonepropionase, gene hutI (XCC1581), UniProt Q8PAA6, EC 3.5.2.7
  4-imidazolone-5-propanoate + H2O = N-formimidoyl-L-glutamate [RHEA:23660]
  Cofactors: Zn(2+), Fe(3+)
  Location: Cytoplasm
  Function: Catalyzes the hydrolytic cleavage of the carbon-nitrogen bond in imidazolone-5-propanoate to yield N-formimidoyl-L-glutamate. It is the third step in the universal histidine degradation pathway.
  Evidence for the pathway: by sequence model

Pathway: L-histidine degradation into L-glutamate (amino-acid degradation) in Xanthomonas campestris pv. campestris (strain ATCC 33913 / DSM 3586 / NCPPB 528 / LMG 568 / P 25).
